asb2b (ZFIN:ZDB-GENE-040426-20)
GO-CAM causal activity model. Organism: Danio rerio.

Annotated activities:
- asb2b acts causally upstream of or within cardiac muscle cell development [PMID 28211472]
- asb2b acts causally upstream of or within cardiac myofibril assembly [PMID 28211472]
- asb2b has no recorded molecular function [GO_REF:0000015]